Organism: Mus musculus

Ligands in cell-cell communication lists:
Gh1 (Somatotropin): listed by OmniPath ligrecextra; stimulation; PMID 1955498, 7862673, 7691587, 17500058, 2825030, 8943276, 12105275, 17145710, 9571026, 9030599, 1549776, 1935820, 11851338, 1948064, 9353194, 33312162, 21889455, 24280222, 31100495, 19927328, 10551877, 3349036, 26713839, 29145629, 23331499, 2387255, 32196115, 24243840, 31279174

Receptor: E0CXS6